Pathway figure: Repression of DNA-damage signaling pathways at telomeres
Paper: Complex interactions between the DNA-damage response and mammalian telomeres. Nausica Arnoult, et al. Nat Struct Mol Biol. 2015 Nov;22(11):859-866. PMC4739752, Figure 1
Text mining of the figure suggests these Homo sapiens genes: ATM, H2AX, MDC1, RNF168, RIF1, MAD2L2, ATR, PARP1, POLI, LIG3, LIG4, TAF2, POT1, XRCC3, RAD51, RAD52

Caption: Repression of DNA-damage signaling pathways at telomeres. (a) ATM kinase pathway. (b) ATR kinase pathway. (c) Alternative NHEJ repair pathway. (d) Classical NHEJ repair pathway. (e) Homologous-recombination pathway. Steps of DNA damage–repair inhibition by shelterin or accessory factors are highlighted by red circles. (1) TRF2, potentially through its TRFH domain, and supported by Rap1, forms the t loop, a DNA structure that hides chromosome ends from the MRN–ATM factors–,. (2) The t loop also prevents loading of the Ku heterodimer on chromosome ends. (3) TRF2iDDR inhibits the recruitment of RNF168 at telomeres. (4) TRF2 interacts with the helix α5 domain of Ku70, thereby blocking its heterotetramerization. (5) Rap1 has been proposed to directly block c-NHEJ. (6) TPP1–POT1 prevents ATR activation, most probably by preventing binding of RPA on the overhang and on the ssTTAGGG at stalled replication forks–,. (7) The Ku heterodimer, TRF2 and, more importantly, TPP1–POT1 redundantly repress alt-NHEJ at telomeres,,. (8) The shelterin factors Rap1 and POT1 as well as Ku70–Ku80 are necessary to block HR between sister telomeres,,,. (9) The N-terminal basic domain of TRF2 blocks NBS1–XRCC3–mediated recombination events at the D loop that would lead to t-loop excision. Ku depletion induces t-loop excision as well–. (10) At deprotected telomeres, 53BP1, RIF1 and MAD2L2 protect chromosome ends from BRCA1–CtIP–EXO1–mediated 5′ resection–. LIG, ligase; Pol, polymerase; p, phospho-.
